L-histidine biosynthesis in Erwinia tasmaniensis (strain DSM 17950 / CFBP 7177 / CIP 109463 / NCPPB 4357 / Et1/99)

Class: Amino-acid biosynthesis

Sub-pathway: L-histidine from 5-phospho-alpha-D-ribose 1-diphosphate
Step 1 of 9: ATP phosphoribosyltransferase, gene hisG (ETA_13560), UniProt B2VFL7, EC 2.4.2.17
  1-(5-phospho-beta-D-ribosyl)-ATP + diphosphate = 5-phospho-alpha-D-ribose 1-diphosphate + ATP [RHEA:18473]
  Cofactors: Mg(2+)
  Regulation: Feedback inhibited by histidine.
  Location: Cytoplasm
  Function: Catalyzes the condensation of ATP and 5-phosphoribose 1-diphosphate to form N'-(5'-phosphoribosyl)-ATP (PR-ATP). Has a crucial role in the pathway because the rate of histidine biosynthesis seems to be controlled primarily by regulation of HisG enzymatic activity.
  Evidence for the pathway: by sequence model
Step 4 of 9: 1-(5-phosphoribosyl)-5-[(5-phosphoribosylamino)methylideneamino] imidazole-4-carboxamide isomerase, gene hisA (ETA_13510), UniProt B2VFL2, EC 5.3.1.16
  1-(5-phospho-beta-D-ribosyl)-5-[(5-phospho-beta-D-ribosylamino)methylideneamino]imidazole-4-carboxamide = 5-[(5-phospho-1-deoxy-D-ribulos-1-ylimino)methylamino]-1-(5-phospho-beta-D-ribosyl)imidazole-4-carboxamide [RHEA:15469]
  Location: Cytoplasm
  Evidence for the pathway: by sequence model
